Curated chemical-gene interactions, Comparative Toxicogenomics Database
Organism: Mus musculus

Interactions in context:
- [Sodium Glutamate co-treated with gallocatechol co-treated with Catechin co-treated with epigallocatechin gallate co-treated with epicatechin gallate co-treated with gallocatechol co-treated with the compound] affects the expression of CYP1A2 mRNA (PMID 25663641)
- [Sodium Glutamate co-treated with gallocatechol co-treated with Catechin co-treated with epigallocatechin gallate co-treated with epicatechin gallate co-treated with gallocatechol co-treated with the compound] affects the expression of CYP2A5 mRNA (PMID 25663641)
- [Sodium Glutamate co-treated with gallocatechol co-treated with Catechin co-treated with epigallocatechin gallate co-treated with epicatechin gallate co-treated with gallocatechol co-treated with the compound] affects the expression of CYP2B10 mRNA (PMID 25663641)
- [Sodium Glutamate co-treated with gallocatechol co-treated with Catechin co-treated with epigallocatechin gallate co-treated with epicatechin gallate co-treated with gallocatechol co-treated with the compound] affects the expression of CYP2C29 mRNA (PMID 25663641)
- [Sodium Glutamate co-treated with gallocatechol co-treated with Catechin co-treated with epigallocatechin gallate co-treated with epicatechin gallate co-treated with gallocatechol co-treated with the compound] affects the expression of CYP2D22 mRNA (PMID 25663641)
- [Sodium Glutamate co-treated with gallocatechol co-treated with Catechin co-treated with epigallocatechin gallate co-treated with epicatechin gallate co-treated with gallocatechol co-treated with the compound] affects the expression of CYP2E1 mRNA (PMID 25663641)
- [Sodium Glutamate co-treated with gallocatechol co-treated with Catechin co-treated with epigallocatechin gallate co-treated with epicatechin gallate co-treated with gallocatechol co-treated with the compound] affects the expression of CYP3A11 mRNA (PMID 25663641)
- [Sodium Glutamate co-treated with gallocatechol co-treated with Catechin co-treated with epigallocatechin gallate co-treated with epicatechin gallate co-treated with gallocatechol co-treated with the compound] affects the expression of CYP3A13 mRNA (PMID 25663641)
- [Sodium Glutamate co-treated with gallocatechol co-treated with Catechin co-treated with epigallocatechin gallate co-treated with epicatechin gallate co-treated with gallocatechol co-treated with the compound] affects the expression of INS1 protein (PMID 25663641)
- [Sodium Glutamate co-treated with gallocatechol co-treated with Catechin co-treated with epigallocatechin gallate co-treated with epicatechin gallate co-treated with gallocatechol co-treated with the compound] affects the expression of LEP protein (PMID 25663641)

Effects on cell and tissue processes:
- [Sodium Glutamate co-treated with gallocatechol co-treated with Catechin co-treated with epigallocatechin gallate co-treated with epicatechin gallate co-treated with gallocatechol co-treated with the compound] affects glucuronosyltransferase activity, in Intestine, Small (PMID 25663641)

Compound: gallocatechin gallate (MeSH C417940)
